MIR4421 (Homo sapiens): relations recorded in Comparative Toxicogenomics Database

MIR4421 is affected by paraquat [PMID 28619522]; sodium arsenite [PMID 28972549].